TRIM23: innate immunity interactions
Curated in InnateDB. Organism: Homo sapiens.

AQP1 interacts with TRIM23 (physical association). two hybrid, PMID 25416956
Complex of 4 interactors (ubiquitination reaction; TRIM23 as enzyme, UBA1 as enzyme, UBE2C as enzyme). enzymatic study, PMID 20724660
Complex of 4 interactors (ubiquitination reaction; TRIM23 as enzyme, UBA1 as enzyme, UBE2D1 as enzyme). enzymatic study, PMID 20724660
Complex of 4 interactors (ubiquitination reaction; TRIM23 as enzyme, UBA1 as enzyme, UBE2D2 as enzyme). enzymatic study, PMID 20724660
Complex of 4 interactors (ubiquitination reaction; TRIM23 as enzyme, UBA1 as enzyme, UBE2D3 as enzyme). enzymatic study, PMID 20724660
Complex of 4 interactors (ubiquitination reaction; TRIM23 as enzyme, UBA1 as enzyme, UBE2V2 as enzyme). enzymatic study, PMID 20724660
IKBKG interacts with TRIM23 (physical association). anti bait coimmunoprecipitation, epithelial cell, embryonic kidney cell line, PMID 20724660; affinity chromatography technology, PMID 20724660
IKBKG physically interacts with TRIM23 (physical interaction). pull down, PMID 20724660
SLC25A6 interacts with TRIM23 (physical association). two hybrid, PMID 25416956
TRAF3 interacts with TRIM23 (physical association). anti tag coimmunoprecipitation, epithelial cell, embryonic kidney cell line, PMID 20724660
TRIM23 interacts with ANKRD36BP1 (physical association). two hybrid, PMID 25416956
TRIM23 interacts with ARFGAP1 (physical association). two hybrid, PMID 25416956
TRIM23 interacts with ARHGEF3 (physical association). two hybrid, PMID 25416956
TRIM23 interacts with ATPAF2 (physical association). two hybrid, PMID 25416956
TRIM23 interacts with BAG1 (physical association). two hybrid, PMID 25416956
TRIM23 interacts with C19orf57 (physical association). two hybrid, PMID 25416956
TRIM23 interacts with C8orf33 (physical association). two hybrid, PMID 25416956
TRIM23 interacts with CARD9 (physical association). two hybrid, PMID 25416956
TRIM23 interacts with CCDC146 (physical association). two hybrid, PMID 25416956
TRIM23 interacts with CCDC25 (physical association). two hybrid, PMID 25416956
TRIM23 interacts with CDC20B (physical association). two hybrid, PMID 25416956
TRIM23 interacts with CDR2 (physical association). two hybrid, PMID 25416956
TRIM23 interacts with COX5B (physical association). two hybrid, PMID 21516116; two hybrid, PMID 25416956
TRIM23 interacts with CREB5 (physical association). two hybrid, PMID 25416956
TRIM23 interacts with CXCL14 (physical association). two hybrid, PMID 25416956
TRIM23 interacts with DCX (physical association). two hybrid, PMID 25416956
TRIM23 interacts with DMC1 (physical association). two hybrid, PMID 25416956
TRIM23 interacts with DMRT3 (physical association). two hybrid, PMID 25416956
TRIM23 interacts with DOCK2 (physical association). two hybrid, PMID 25416956
TRIM23 interacts with EAF2 (physical association). two hybrid, PMID 25416956
TRIM23 interacts with FAM103A1 (physical association). two hybrid, PMID 25416956
TRIM23 interacts with FAM110A (physical association). two hybrid, PMID 25416956
TRIM23 interacts with FAM133A (physical association). two hybrid, PMID 25416956
TRIM23 interacts with FAM193B (physical association). two hybrid, PMID 25416956
TRIM23 interacts with FAM208B (physical association). two hybrid, PMID 25416956
TRIM23 interacts with FAM83A (physical association). two hybrid, PMID 25416956
TRIM23 interacts with FAM90A1 (physical association). two hybrid, PMID 25416956
TRIM23 interacts with FBF1 (physical association). two hybrid, PMID 25416956
TRIM23 interacts with GATA2 (physical association). two hybrid, PMID 25416956
TRIM23 interacts with GMCL1P1 (physical association). two hybrid, PMID 25416956
TRIM23 interacts with GPANK1 (physical association). two hybrid, PMID 25416956
TRIM23 interacts with GPKOW (physical association). two hybrid, PMID 25416956
TRIM23 interacts with HAUS1 (physical association). two hybrid, PMID 25416956
TRIM23 interacts with HOXB5 (physical association). two hybrid, PMID 25416956
TRIM23 interacts with HSPB7 (physical association). two hybrid, PMID 25416956
TRIM23 interacts with IQUB (physical association). two hybrid, PMID 25416956
TRIM23 interacts with JOSD1 (physical association). two hybrid, PMID 25416956
TRIM23 interacts with KAT5 (physical association). two hybrid, PMID 25416956
TRIM23 interacts with KIFC3 (physical association). two hybrid, PMID 25416956
TRIM23 interacts with KRT6A (physical association). two hybrid, PMID 25416956
TRIM23 interacts with LGALS8 (physical association). two hybrid, PMID 25416956
TRIM23 interacts with LINC00526 (physical association). two hybrid, PMID 25416956
TRIM23 interacts with LMO2 (physical association). two hybrid, PMID 25416956
TRIM23 interacts with MORN4 (physical association). two hybrid, PMID 25416956
TRIM23 interacts with MRPL4 (physical association). two hybrid, PMID 25416956
TRIM23 interacts with MRPL45 (physical association). two hybrid, PMID 25416956
TRIM23 interacts with NEK6 (physical association). two hybrid, PMID 25416956
TRIM23 interacts with NFU1 (physical association). two hybrid, PMID 25416956
TRIM23 interacts with NXT2 (physical association). two hybrid, PMID 25416956
TRIM23 interacts with PHF1 (physical association). two hybrid, PMID 25416956
TRIM23 interacts with PIAS2 (physical association). two hybrid, PMID 25416956
TRIM23 interacts with PIK3R2 (physical association). two hybrid, PMID 25416956
TRIM23 interacts with PKP4 (physical association). two hybrid, PMID 25416956
TRIM23 interacts with POLL (physical association). two hybrid, PMID 25416956
TRIM23 interacts with PPIL2 (physical association). two hybrid, PMID 25416956
TRIM23 interacts with PPP1R18 (physical association). two hybrid, PMID 25416956
TRIM23 interacts with PSMA1 (physical association). two hybrid, PMID 25416956
TRIM23 interacts with RNF213 (physical association). two hybrid, PMID 25416956
TRIM23 interacts with RSRC2 (physical association). two hybrid, PMID 25416956
TRIM23 interacts with SH2D4A (physical association). two hybrid, PMID 25416956
TRIM23 interacts with SIAH1 (physical association). two hybrid, PMID 25416956
TRIM23 interacts with SMG9 (physical association). two hybrid, PMID 25416956
TRIM23 interacts with SNAI1 (physical association). two hybrid, PMID 25416956
TRIM23 interacts with SNAI2 (physical association). two hybrid, PMID 25416956
TRIM23 interacts with SNRPB (physical association). two hybrid, PMID 25416956
TRIM23 interacts with SORBS3 (physical association). two hybrid, PMID 25416956
TRIM23 interacts with SPG21 (physical association). two hybrid, PMID 25416956
TRIM23 interacts with STK19 (physical association). two hybrid, PMID 25416956
TRIM23 interacts with SUMO1P1 (physical association). two hybrid, PMID 25416956
TRIM23 interacts with TBC1D22B (physical association). two hybrid, PMID 25416956
TRIM23 interacts with TMSB4X (physical association). two hybrid, PMID 25416956
TRIM23 interacts with TNFAIP3 (physical association). two hybrid, PMID 25416956
TRIM23 interacts with TRAF1 (physical association). two hybrid, PMID 25416956
TRIM23 interacts with TRIM29 (physical association). two hybrid, PMID 25416956
TRIM23 interacts with TRIM42 (physical association). two hybrid, PMID 25416956
TRIM23 interacts with TROAP (physical association). two hybrid, PMID 25416956
TRIM23 interacts with TSHZ3 (physical association). two hybrid, PMID 25416956
TRIM23 interacts with TXNDC5 (physical association). two hybrid, PMID 25416956
TRIM23 interacts with UBE2I (physical association). two hybrid, PMID 25416956
TRIM23 interacts with USP20 (physical association). two hybrid, PMID 25416956
TRIM23 interacts with UTP23 (physical association). two hybrid, PMID 25416956
TRIM23 interacts with WDR25 (physical association). two hybrid, PMID 25416956
TRIM23 interacts with ZC2HC1C (physical association). two hybrid, PMID 25416956
TRIM23 interacts with ZNF564 (physical association). two hybrid, PMID 25416956
TRIM23 interacts with ZNF581 (physical association). two hybrid, PMID 25416956